Reactions and enzymes of one metabolic pathway
- no enzyme assigned;  (EC 1.3.1): Geranylgeranyl diphosphate + NADPH + H+ <=> Dihydrogeranylgeranyl diphosphate + NADP+
   note: natural substrates
   ids: KEGG R08754; MetaCyc RXN-7658
-  (EC 1.3.1); no enzyme assigned: Dihydrogeranylgeranyl diphosphate + NADPH + H+ <=> Tetrahydrogeranylgeranyl diphosphate + NADP+
   note: natural substrates
   ids: KEGG R08755; MetaCyc RXN-7659
- no enzyme assigned;  (EC 1.3.1): Tetrahydrogeranylgeranyl diphosphate + NADPH + H+ <=> Phytyl diphosphate + NADP+
   note: natural substrates
   ids: KEGG R08756; MetaCyc RXN-7660
Gene names in square brackets are Swiss-Prot proteins with that EC number.

Pathway: phytyl diphosphate biosynthesis (MetaCyc pathway; reactions matched in BKMS-react)